Glycan: Und-PP-GlcNAc-ManNAc-GroP-RboP
KEGG glycan G13168
Also called: (GlcNAc)1 (Gro)1 (ManNAc)1 (Rib-ol)1 (P)2 (PP-Und)1

Properties:
  Composition: (GlcNAc)1 (Gro)1 (ManNAc)1 (Rib-ol)1 (P)2 (PP-Und)1

Pathways:
  Teichoic acid biosynthesis (map00552)

Comment:
  Same as: C21503

References:
  Brown S et al. Staphylococcus aureus and Bacillus subtilis W23 make polyribitol wall teichoic acids using different enzymatic pathways. Chem Biol 17:1101-10 (2010) PMID:21035733
